Calcium homeostasis and macrophage effector functions
Modulation of macrophage survival during Klebsiella pneumoniae infections. Nithya N., et al. Front Cell Infect Microbiol. 2026 Feb 25;16(NA). PMC12975962, F3

Overview of calcium homeostasis and macrophage effector functions. The figure illustrates the key pathways involved in calcium regulation within macrophages and their impact on effector functions such as phagocytosis, ROS, and pathogen clearance. Intracellular calcium levels are maintained through coordinated activity of plasma membrane channels (e.g., Calcium release-activated calcium channels (CRAC/ORAI1), Transient receptor potential (TRP) channels, Voltage-Gated-Calcium-Channels (VGCCs), endoplasmic reticulum stores (via Inositol triphosphate receptor (IP3R), Ryanodine receptor (RyR), and Sarcoplasmic/Endoplasmic Reticulum Calcium ATPase (SERCA), and mitochondrial buffering systems. Multiple mechanisms controlled by calcium homeostasis are still not explored in K. pneumoniae infection. Especially, calcium influx/efflux activation and regulation of intracellular calcium levels post-infection. The cross-talk between TLR triggering and calcium-regulated macrophage effector functions is not demonstrated experimentally
